Coenzyme A biosynthesis in Staphylococcus aureus (strain MRSA252)

Class: Cofactor biosynthesis

Sub-pathway: CoA from (R)-pantothenate
Step 1 of 5: Type II pantothenate kinase, gene coaW (SAR2218), UniProt Q6GEU5, EC 2.7.1.33
  (R)-pantothenate + ATP = (R)-4'-phosphopantothenate + ADP + H(+) [RHEA:16373]
  Location: Cytoplasm
  Function: Catalyzes the phosphorylation of pantothenate (Pan), the first step in CoA biosynthesis.
  Evidence for the pathway: by sequence model
Step 4 of 5: Phosphopantetheine adenylyltransferase, gene coaD (SAR1098), UniProt Q6GHW1, EC 2.7.7.3
  (R)-4'-phosphopantetheine + ATP + H(+) = 3'-dephospho-CoA + diphosphate [RHEA:19801]
  Cofactors: Mg(2+)
  Location: Cytoplasm
  Function: Reversibly transfers an adenylyl group from ATP to 4'-phosphopantetheine, yielding dephospho-CoA (dPCoA) and pyrophosphate.
  Evidence for the pathway: by sequence model
Step 5 of 5: Dephospho-CoA kinase, gene coaE (SAR1767), UniProt Q6GG18, EC 2.7.1.24
  3'-dephospho-CoA + ATP = ADP + CoA + H(+) [RHEA:18245]
  Location: Cytoplasm
  Function: Catalyzes the phosphorylation of the 3'-hydroxyl group of dephosphocoenzyme A to form coenzyme A.
  Evidence for the pathway: by sequence model
